Npm3: innate immunity interactions
Curated in InnateDB. Organism: Mus musculus.

- Complex of 291 interactors (physical association; G3bp1 rna, Mug1 rna, Sepsecs rna, Kif24 rna, Rtn3 rna, Tmem210 rna, Bpifb5 rna, Bcas1 rna, Mamld1 rna, 4933411K16Rik rna, Mfge8 rna, Tead3 rna, Cope rna, P4htm rna, Dnttip1 rna, Rab11fip2 rna, Dnajc10 rna, Src rna, Fbxo28 rna, Fstl4 rna, Mrpl15 rna, Zc3h10 rna, Mob3b rna, Mt4 rna, Bdkrb1 rna, Hmox1 rna, 6030452D12Rik rna, Ubr3 rna, Ikbke rna, Ctnna1 rna, Dcaf7 rna, Kndc1 rna, Camk1g rna, Dcaf5 rna, Hira rna, Ranbp2 rna, Kpnb1 rna, Mink1 rna, BC025446 rna, 1700019G17Rik rna, Ddx17 rna, Taar9 rna, Pgf rna, Mapk8ip2 rna, Rps2 rna, Slc25a4 rna, Chid1 rna, Slc25a1 rna, Pycrl rna, Tmprss3 rna, Gm6460 rna, Draxin rna, Tnxb rna, Fus rna, Rangap1 rna, Stk17b rna, Gtpbp6 rna, Fgfr4 rna, Miox rna, 2310061C15Rik rna, Tnrc6c rna, Nlrc5 rna, Epn1 rna, Dlst rna, Neu1 rna, Asb13 rna, Rere rna, Luc7l2 rna, Srsf1 rna, Ccnc rna, Ebf4 rna, Chd4 rna, Mknk2 rna, Hadh rna, Scarf2 rna, 2310036O22Rik rna, Acsf2 rna, Cxcr4 rna, Ddi2 rna, Mtch2 rna, Zfp692 rna, Ifngr2 rna, March6 rna, Rundc3a rna, Snhg3 rna, Kpna2 rna, Sox15 rna, BC005537 rna, Hdac10 rna, Pcsk7 rna, Npm3 rna, Pfkl rna, Gabarap rna, Serpina10 rna, Ddx51 rna, Sdk2 rna, Csnk1g2 rna, Pi4ka rna, Rnf115 rna, Sumo3 rna, Gnpat rna, Masp2 rna, Tbrg4 rna, Vamp2 rna, Sdf2l1 rna, Alg9 rna, Cth rna, Parvg rna, Tssk5 rna, Sh3rf1 rna, Zranb2 rna, Sec24c rna, Recql5 rna, Psmd6 rna, Parl rna, Rsl24d1 rna, Rnf5 rna, Mdn1 rna, Rab4b rna, Rexo1 rna, Thumpd3 rna, Atp13a2 rna, Pou2af1 rna, Timm23 rna, Chd3 rna, Tmbim6 rna, Ifrd2 rna, Srsf5 rna, Gnas rna, Smg5 rna, Hnrnpab rna, Mal rna, Pex19 rna, Srpr rna, Rnf4 rna, Olfr1163 rna, Traf2 rna, Bap1 rna, Aspa rna, Shisa5 rna, Acaca rna, Ddx50 rna, Olfr684 rna, Rbx1 rna, Coq6 rna, Dtnb rna, Eif4g1 rna, Morc2a rna, Opn5 rna, Anapc2 rna, Lrrc33 rna, Rabggtb rna, Pdia6 rna, Tcf3 rna, Glt8d1 rna, Wdr61 rna, Inhbb rna, Adnp2 rna, Ilf3 rna, Ubp1 rna, Ranbp3 rna, R3hdm1 rna, Mcm7 rna, Xrn2 rna, Hiat1 rna, Mcm4 rna, Pa2g4 rna, P2rx4 rna, Dand5 rna, Slc29a1 rna, Elovl1 rna, Ccna2 rna, Rbm38 rna, Dtymk rna, Appbp2 rna, ORF61 rna, Mef2d rna, Mkrn1 rna, Tkt rna, Ddx49 rna, Dgkz rna, Amy1 rna, Nat10 rna, Ankzf1 rna, Cabin1 rna, Ptp4a2 rna, Lactb2 rna, Pml rna, Imp3 rna, Polr2d rna, Bst2 rna, Emd rna, 2010204K13Rik rna, D4Wsu53e rna, Lrrc71 rna, Rcl1 rna, Arhgap23 rna, Ahcy rna, Bhlhe40 rna, Cyb5r1 rna, Bag3 rna, Ivns1abp rna, Lphn1 rna, Ak2 rna, Spcs3 rna, Tug1 rna, Nedd8 rna, B4galt1 rna, Pitpnm2 rna, 2410001C21Rik rna, Actc1 rna, Rasal1 rna, Rnf123 rna, TDPOZ1 rna, 1300001I01Rik rna, Xrcc6bp1 rna, Rer1 rna, Cyb5b rna, Pcnp rna, Stmn1 rna, Nup62 rna, Gna11 rna, Ncapd2 rna, Dpp7 rna, Vipas39 rna, Arfgap1 rna, Cd72 rna, Mll2 rna, Klhdc2 rna, Mll3 rna, Rmnd1 rna, 2810008D09Rik rna, Wdr77 rna, Slc35c2 rna, Tlk2 rna, Pdcd6 rna, Irf3 rna, Rgl2 rna, Rrnad1 rna, Clk1 rna, BC005624 rna, Zcchc17 rna, Fermt3 rna, Dync1li1 rna, Ing4 rna, Ace rna, Mettl22 rna, Tef rna, Dnaja3 rna, Pafah1b3 rna, Pdcd11 rna, Atp2a1 rna, Sall1 rna, Ctsa rna, Atg4d rna, Rbm6 rna, Slc25a12 rna, Psmb7 rna, Dctn2 rna, Ino80 rna, Chtop rna, Fbxl3 rna, Bmi1 rna, Csnk1d rna, Arl1 rna, Clcn4-2 rna, Tuba3a rna, Oxct1 rna, Trim25 rna, Tbc1d23 rna, Pnp rna, Mbtd1 rna, Trim11 rna, Akt3 rna, Kif1c rna, Prpsap1 rna, Smap2 rna, Larp1 rna, Olfr456 rna, Supt4h1 rna, Spata2 rna, Uhrf1bp1l rna, Sae1 rna). rna immunoprecipitation, B cell, spleen, PMID 23553835
- Eed interacts with Npm3 (physical association). coimmunoprecipitation, stem cell, embryo, PMID 24457600; affinity chromatography technology, PMID 24457600